FCGR3A
Organism: Homo sapiens
Identifier: P08637
Protein name: Low affinity immunoglobulin gamma Fc region receptor III-A

Regulation collected from pathway and interaction resources:
LCK (Tyrosine-protein kinase Lck) acts on FCGR3A [HPRD, PhosphoPoint, SPIKE; PMID 15144186, 8258691, 8405050, 8945479, 16189514]
ZAP70 (Tyrosine-protein kinase ZAP-70) acts on FCGR3A [HPRD, PhosphoPoint, SPIKE; PMID 7819147, 16189514]
Signalling regulators without a cited paper, each activates FCGR3A: HCK, LYN, TGFB1 [Wang]; SRC [KEGG-MEDICUS]
Signalling regulators without a cited paper, each inhibits FCGR3A: SMAD3 [Wang]
FOXP3 (Forkhead box protein P3) induces transcription of FCGR3A [GEREDB, HTRIdb; PMID 19494275, 20554955]
TRIM28 (Transcription intermediary factor 1-beta) regulates transcription of FCGR3A [PAZAR; PMID 17542650]
Transcription factors without a cited paper, each regulates transcription of FCGR3A: STAT1 [PAZAR, RegNetwork, TRED, DoRothEA confidence A]
Small molecules without a cited paper, each acts on FCGR3A: 31703, 5426, 5755, 5978, 6253 [CancerDrugsDB]
Binding partners, no direction known: APCS [HPRD, SPIKE; PMID 11359830, 16189514]; CD247 [HPRD, Wang; PMID 2138330]; CD38 [HPRD, SPIKE; PMID 11895784, 16189514]; CD4 [HPRD, SPIKE; PMID 11756173, 16189514]; FCER1G [HPRD, Wang; PMID 15778339]; FCGR1A [HPRD, SPIKE; PMID 7516890, 16189514]; IGHG1 [HINT, HPRD; PMID 21768335, 22023369, 24334029, 26444434, 26850169, 15037082]; SHC1 [HPRD, SPIKE; PMID 9378963, 16189514]

Intercellular roles and location: cell surface, extracellular, intracellular, plasma membrane, plasma membrane transmembrane, receptor, secreted, transmembrane
NetPath pathways: Receptor activator of nuclear factor kappa-B ligand (RANKL); T Cell Receptor (TCR)